An enzyme

Reaction:
a 5'-(N7-methylguanosine 5'-triphospho)-[mRNA] + H2O = N7-methylguanosine 5'-diphosphate + a 5'-phospho-[mRNA]

Reactions in KEGG:
m7G(5')pppR-mRNA + H2O <=> N7-Methylguanosine 5'-diphosphate + 5'-Phospho-[mRNA] (R10815)

Substrates:
5'-(N7-methylguanosine 5'-triphospho)-[mRNA]; H2O

Products:
N7-methylguanosine 5'-diphosphate; 5'-phospho-[mRNA]

This enzyme is 5'-(N7-methylguanosine 5'-triphospho)-[mRNA] hydrolase.
EC 3.6.1.62
Class: Hydrolases > Acting on acid anhydrides > In phosphorus-containing anhydrides
Systematic name: 5'-(N7-methylguanosine 5'-triphospho)-[mRNA] N7-methylguanosine-5'-diphosphate phosphohydrolase
Also called: Dcp2; NUDT16; D10 protein; D9 protein; D10 decapping enzyme; decapping enzyme; m7GpppN-mRNA hydrolase; m7GpppN-mRNA m7GDP phosphohydrolase

Comment:
Decapping of mRNA is a critical step in eukaryotic mRNA turnover. The enzyme is unable to cleave a free cap structure (m7GpppG) [3]. The enzyme from Vaccinia virus is synergistically activated in the presence of Mg2+ and Mn2+ [5].

Orthologs:
mRNA-decapping enzyme subunit 2 (DCP2, K12613): human DCP2; budding yeast DCP2; Arabidopsis DCP2
U8 snoRNA-decapping enzyme (NUDT16, K16855): human NUDT16

History:
EC 3.6.1.62 created 2012, modified 2013

References:
Xu J et al. Arabidopsis DCP2, DCP1, and VARICOSE form a decapping complex required for postembryonic development. Plant Cell 18:3386-98 (2006) PMID:17158604
Lu G et al. hNUDT16: a universal decapping enzyme for small nucleolar RNA and cytoplasmic mRNA. Protein Cell 2:64-73 (2011) PMID:21337011
van Dijk E et al. Human Dcp2: a catalytically active mRNA decapping enzyme located in specific cytoplasmic structures. EMBO J 21:6915-24 (2002) PMID:12486012
Parrish S et al. Vaccinia virus D10 protein has mRNA decapping activity, providing a mechanism for control of host and viral gene expression. Proc Natl Acad Sci U S A 104:2139-44 (2007) PMID:17283339
Souliere MF et al. Characterization of the vaccinia virus D10 decapping enzyme provides evidence for a two-metal-ion mechanism. Biochem J 420:27-35 (2009) PMID:19210265
Parrish S and Moss B. Characterization of a second vaccinia virus mRNA-decapping enzyme conserved in poxviruses. J Virol 81:12973-8 (2007) PMID:17881455
Song MG et al. Multiple mRNA decapping enzymes in mammalian cells. Mol Cell 40:423-32 (2010) PMID:21070968
